Pathway figure: Signaling pathways in mast cell biology
Paper: Mastocytosis: from a Molecular Point of View. Daniel Elieh Ali Komi, et al. Clin Rev Allergy Immunol. 2018;54(3):397-411. PMC6002427, F3
Automatic matches of the figure's words to Homo sapiens gene names (unchecked): KIT, LAT, SRC, SYK, LYN, GRB2, JAK2

Caption: Main signaling pathways in mast cell biology include Kit and FcεRI signaling. While the first pathway (in green) is associated with the cell survival and proliferation, the second pathway (in blue) has a key role in the production of the delayed de novo mediators and degranulation of the immediately released preformed mediators. SCF binding to the first three Ig-like domains of extracellular region of KIT induces structural changes resulting in dimerization of two KIT receptors following phosphorylation of intracellular regions and activation of signaling pathways. Crosslinking of IgE-bound allergen triggers the FcεRI signaling pathway (blue) initiates and results in mast cell degranulation
